EC 3.4.24.B15: PHEX peptidase (BRENDA) (part 1 of 2)
Reaction: proteolytic degradation of proteins
Class: Hydrolases > Acting on peptide bonds (peptidases) > Metalloendopeptidases
Synonyms: dPHEX, HYP, M13.091, matrix metalloprotease 2 C-terminal hemopexin-like domain, matrix metalloprotease 2 hemopexin domain, metalloendopeptidase homolog PEX, PEX, PHEX, PHEX enzyme, PHEX homologue, phosphate regulating neutral endopeptidase, phosphate-regulating gene with homologies to endiopeptidases on the X chromosome, phosphate-regulating gene with homologies to endo-peptidases on the X chromosome, phosphate-regulating gene with homologies to endopeptidases on the X chromosome, phosphate-regulating gene with homologies to endopeptidases on the X-chromosome, vitamin D-resistant hypophosphatemic rickets protein, X-linked hypophosphatemia protein

Protein in Homo sapiens: PHEX (P78562) [Boeckmann 2003, Roetzer 2007, Clausmeyer 2009, Gaucher 2009, Sabbagh 2000, Guo 1997, Rowe 2012a, Rowe 2012b, BinEssa 2019, Neves 2016, Acar 2018]; studied in [Guo 2001, Bowe 2001, Boileau 2001, Campos 2003, Turner 1997, Liu 2003, Lo 2006, Barros 2008, Chandran 2010]; gene PHEX [Erben 2005]
Reaction and mechanism in Homo sapiens: proteolytic degradation of proteins (enzyme is an endopeptidase) [Guo 2001]; proteolytic degradation of proteins (at the N-terminus of aspartate residues, the S1' pocket can accomodate negatively charged side chains of amino acid residues) [Boileau 2001]; proteolytic degradation of proteins (preference for an acidic residue at position P'1, especially for aspartic acid, glutamic acid gives 5fold lower activity) [Campos 2003]
Natural substrates and products in Homo sapiens: protein + H2O -> peptides [Boeckmann 2003, Guo 2001, Campos 2003]; protein + H2O -> peptides (enzyme is involved in pathology of oncogenic osteomalacia, X-linked hypophosphatemia, and autosomal dominant hypophosphatemic rickets) [Bowe 2001]; protein + H2O -> peptides (enzyme mutations are responsible for X-chromosome linked hypophosphataemia) [Boileau 2001]; protein + H2O -> peptides (participates in postsecretory processing, enzyme is involved in regulation of phosphate levels and in bone metabolism) [Turner 1997]; protein + H2O -> peptides (enzyme mutations are responsible for X-chromosome linked hypophosphataemia by increasing levels of circulating phosphaturic factor) [Liu 2003]; protein FGF-23 + H2O -> ? (i.e. fibroblastic growth factor 23, loss of enzyme activity results in either diminished degradation or increased biosynthesis of FGF-23) [Liu 2003]; enzyme-deficiency is involved in X-linked hypophosphatemia, XLH, the enzyme inactivates a phosphaturic factor, which may be fibroblast growth factor 23 [Erben 2005]; major role of PHEX in X-linked dominant hypophosphatemic rickets [Gaucher 2009]; glycosaminoglycans interact with PHEX, interfering with its enzyme activity, protein stability and cellular trafficking. This interaction may regulate PHEX function influencing the mineralization process [Barros 2008]; ASARM peptide + H2O -> ? [Rowe 2012a]; dentin matrix protein-1 + H2O -> ? [Rowe 2012a, Rowe 2012b]; matrix extracellular phosphoglycoprotein + H2O -> ? [Rowe 2012a, Rowe 2012b]; osteopontin + H2O -> ? [Rowe 2012a, Rowe 2012b]; bone sialoprotein + H2O -> ? [Rowe 2012b]; dentin sialophosphoprotein + H2O -> dentin sialoprotein + dentin phosphoprotein + dentin glycoprotein [Rowe 2012b]; enamelin + H2O -> ? [Rowe 2012b]; statherin + H2O -> ? [Rowe 2012b]
Substrates and products in Homo sapiens: human stanniocalcin STC-1, casein and wild-type as well as mutant FGF-23 proteins are no substrates, recombinant rat parathyroid hormone is no substrate for the wild-type and mutant recombinant enzyme [Guo 2001]; protein + H2O -> peptides [Bowe 2001, Boileau 2001, Turner 1997, Liu 2003]; protein FGF-23 + H2O -> ? (recombinant wild-type substrate, but not the recombinant mutant FGF-23(R179Q)) [Bowe 2001]; no activity with [Leu]enkephalin, alpha-endorphin, substance P, bradykinin, big-endothelin-1, endothelin-1, alpha-calcitonin, gene-related peptide alpha-CGRP, calcitonin, osteocalcin, parathyroid-hormone-related peptide 1-84, parathyroid-hormone-related peptide 1-34, and osteogenic growth peptide [Boileau 2001]; parathyroid-hormone-related peptide 107-139 + H2O -> L-threonyl-L-arginyl-L-seryl-L-alanyl-L-tryptophyl-L-leucyl-L-alpha-aspartyl-L-serylglycyl-L-valyl-L-threonylglycyl-L-serylglycyl-L-leucyl-L-alpha-glutamylglycyl-L-a-aspartyl-L-histidyl-L-leucyl-L-serine + L-alpha-aspartyl-L-threonyl-L-seryl-L-threonyl-L-threonyl-L-seryl-L-leucyl-L-alpha-glutamyl-L-leucyl-L-alpha-aspartyl-L-seryl-L-arginine + L-threonyl-L-arginyl-L-seryl-L-alanyl-L-tryptophyl-L-leucine + L-alpha-aspartyl-L-threonyl-L-seryl-L-threonyl-L-threonyl-L-seryl-L-leucyl-L-alpha-glutamyl-L-leucine + L-alpha-aspartyl-L-seryl-L-arginine (product: product determination) [Boileau 2001]; no activity of wild-type and soluble enzyme form with o-aminobenzoyl-RL-N-(2,4-dinitrophenyl)ethylene diamine, no activity with o-aminobenzoyl-GFSEYK-(2,4-dinitrophenyl)-NH2 [Campos 2003]; o-aminobenzoyl-A110WLDSGVQ-N-(2,4-dinitrophenyl)ethylene diamine + H2O -> o-aminobenzoyl-A110WL + DSGVQ-N-(2,4-dinitrophenyl)ethylene diamine (sequence is based on residues 107-139 sequence of the enzyme, cleavage site is the Leu-Asp bond) [Campos 2003]; o-aminobenzoyl-D124HLSDTSTQ-N-(2,4-dinitrophenyl)ethylene diamine + H2O -> o-aminobenzoyl-D124HLS + DTSTQ-N-(2,4-dinitrophenyl)ethylene diamine (sequence is based on residues 107-139 sequence of the enzyme, cleavage site is the Ser-Asp bond) [Campos 2003]; o-aminobenzoyl-G197QRDSQAQ-N-(2,4-dinitrophenyl)ethylene diamine + H2O -> o-aminobenzoyl-G197QR + DSQAQ-N-(2,4-dinitrophenyl)ethylene diamine (sequence is based on the MEPE protein sequence) [Campos 2003]; o-aminobenzoyl-G337SNDIMGQ-N-(2,4-dinitrophenyl)ethylene diamine + H2O -> o-aminobenzoyl-G337SN + DIMGQ-N-(2,4-dinitrophenyl)ethylene diamine (sequence is based on the MEPE protein sequence) [Campos 2003]
Substrates and products in Homo sapiens: o-aminobenzoyl-G386SSDAAEQ-N-(2,4-dinitrophenyl)ethylene diamine + H2O -> o-aminobenzoyl-G386SS + DAAEQ-N-(2,4-dinitrophenyl)ethylene diamine (sequence is based on the MEPE protein sequence) [Campos 2003]; o-aminobenzoyl-GFSDYK-(2,4-dinitrophenyl)-NH2 + H2O -> o-aminobenzoyl-GFS + DYK-(2,4-dinitrophenyl)-NH2 (cleavage site is the Ser-Asp bond) [Campos 2003]; o-aminobenzoyl-GFSDYK-(2,4-dinitrophenyl)-OH + H2O -> o-aminobenzoyl-GFS + DYK-(2,4-dinitrophenyl)-OH (best substrate, cleavage site is the Ser-Asp bond) [Campos 2003]; o-aminobenzoyl-GFSDYQ-N-(2,4-dinitrophenyl)ethylene diamine + H2O -> o-aminobenzoyl-GFS + DYQ-N-(2,4-dinitrophenyl)ethylene diamine (cleavage site is the Ser-Asp bond) [Campos 2003]; o-aminobenzoyl-GFSEY-(2,4-dinitrophenyl)K + H2O -> o-aminobenzoyl-GFS + EY-(2,4-dinitrophenyl)K (low activity, cleavage site is the Ser-Asp bond) [Campos 2003]; o-aminobenzoyl-IPSDFEGQ-N-(2,4-dinitrophenyl)ethylene diamine + H2O -> o-aminobenzoyl-IPS + DFEGQ-N-(2,4-dinitrophenyl)ethylene diamine (sequence is based on the MEPE protein sequence) [Campos 2003]; o-aminobenzoyl-L134ELDSRQ-(2,4-dinitrophenyl)ethylene diamine + H2O -> o-aminobenzoyl-L134EL + DSRQ-N-(2,4-dinitrophenyl)ethylene diamine (sequence is based on residues 107-139 sequence of the enzyme, cleavage site is the Leu-Asp bond) [Campos 2003]; o-aminobenzoyl-L94MMDFRGQ-N-(2,4-dinitrophenyl)ethylene diamine + H2O -> o-aminobenzoyl-L94MM + DFRGQ-N-(2,4-dinitrophenyl)ethylene diamine (sequence is based on the FGF-23 protein sequence, cleavage site is the Met-Asp bond) [Campos 2003]; o-aminobenzoyl-N122GYDVYHQ-N-(2,4-dinitrophenyl)ethylene diamine + H2O -> o-aminobenzoyl-N122GY + DVYHQ-N-(2,4-dinitrophenyl)ethylene diamine (sequence is based on the FGF-23 protein sequence, cleavage site is the Tyr-Asp bond) [Campos 2003]; o-aminobenzoyl-N449EMDSFNQ-N-(2,4-dinitrophenyl)ethylene diamine + H2O -> o-aminobenzoyl-N449EM + DSFNQ-N-(2,4-dinitrophenyl)ethylene diamine (sequence is based on the MEPE protein sequence) [Campos 2003]; o-aminobenzoyl-R175RHTQSAEDDSERQ-N-(2,4-dinitrophenyl)ethylene diamine + H2O -> o-aminobenzoyl-R175RHTQSAED + DSERQ-N-(2,4-dinitrophenyl)ethylene diamine (sequence is based on the FGF-23 protein sequence, cleavage site is the Asp-Asp bond) [Campos 2003]; o-aminobenzoyl-R175RHTRSAEDDSERQ-N-(2,4-dinitrophenyl)ethylene diamine + H2O -> o-aminobenzoyl-R175RHTRSAED + DSERQ-N-(2,4-dinitrophenyl)ethylene diamine (sequence is based on the FGF-23 protein sequence, cleavage site is the Asp-Asp bond) [Campos 2003]
Substrates and products in Homo sapiens: o-aminobenzoyl-R441GLDNEIQ-N-(2,4-dinitrophenyl)ethylene diamine + H2O -> o-aminobenzoyl-R441GL + DNEIQ-N-(2,4-dinitrophenyl)ethylene diamine (sequence is based on the MEPE protein sequence) [Campos 2003]; o-aminobenzoyl-R506RDDSSEQ-N-(2,4-dinitrophenyl)ethylene diamine + H2O -> o-aminobenzoyl-R506RD + DSSEQ-N-(2,4-dinitrophenyl)ethylene diamine (sequence is based on the MEPE protein sequence) [Campos 2003]; o-aminobenzoyl-R76SEDAGFQ-N-(2,4-dinitrophenyl)ethylene diamine + H2O -> o-aminobenzoyl-R76SE + DAGFQ-N-(2,4-dinitrophenyl)ethylene diamine (sequence is based on the FGF-23 protein sequence, cleavage site is the Glu-Asp bond) [Campos 2003]; o-aminobenzoyl-S212AEDNSPQ-N-(2,4-dinitrophenyl)ethylene diamine + H2O -> o-aminobenzoyl-S212AE + DNSPQ-N-(2,4-dinitrophenyl)ethylene diamine (sequence is based on the FGF-23 protein sequence, cleavage site is the Glu-Asp bond) [Campos 2003]; o-aminobenzoyl-S513SDSGSQ-N-(2,4-dinitrophenyl)ethylene diamine + H2O -> o-aminobenzoyl-S513S + DSGSQ-N-(2,4-dinitrophenyl)ethylene diamine (sequence is based on the MEPE protein sequence) [Campos 2003]; o-aminobenzoyl-T294HLDTKKQ-N-(2,4-dinitrophenyl)ethylene diamine + H2O -> o-aminobenzoyl-T294HL + DTKKQ-N-(2,4-dinitrophenyl)ethylene diamine (sequence is based on the MEPE protein sequence) [Campos 2003]; recombinant protein FGF-23, i.e. fibroblastic growth factor 23 seems to be no direct substrate for the enzyme [Liu 2003]; protein FGF-23 + H2O -> ? (i.e. fibroblastic growth factor 23) [Liu 2003]; Z-Ala-Ala-Leu-4-nitroanilide + H2O -> Z-Ala-Ala-Leu + 4-nitroaniline (chromogenic substrate) [Liu 2003]; o-aminobenzoyl-GFSDYK-(2,4-dinitrophenyl)-OH + H2O -> o-aminobenzoyl-GFS + DYK-(2,4-dinitrophenyl)-OH [Roetzer 2007]; 2-aminobenzoyl-Gly-Phe-Ser-Asp-Tyr-Lys(Dnp)-OH + H2O -> 2-aminobenzoyl-Gly-Phe-Ser + Asp-Tyr-Lys(Dnp)-OH [Barros 2008]
Metals and ions in Homo sapiens: Zinc (zinc metalloprotease) [Guo 2001]; Zn2+ (zinc-metalloprotease) [Boileau 2001, Turner 1997]; Zn2+ (zinc-dependent endopeptidase) [Guo 1997]; Zn2+ (zinc metalloendopeptidase) [Rowe 2012a]; Zn2+ (a zinc metalloendopeptidase) [Rowe 2012b]
Activators (+) in Homo sapiens: no effect of Ca2+ alone [Boileau 2001]
Inhibitors (-) in Homo sapiens: 1,10-phenanthroline (complete inhibition at 1 mM) [Boileau 2001]; diphosphate (50% inhibition at 2.5 mM) [Boileau 2001]; EDTA (complete inhibition at 1 mM) [Boileau 2001]; no effect of Ca2+ alone [Boileau 2001]; osteocalcin (50% inhibition at 0.0036 mM, Ca2+ reverses the effect) [Boileau 2001]; no inhibition by thiorphan of wild-type and soluble enzyme form [Campos 2003]; NaCl (2fold lower kcat/Km, but required for stability) [Campos 2003]; EDTA [Liu 2003]; phosphoramidon is no inhibitor [Liu 2003]; chondroitin sulfate [Barros 2008]; EDTA (5 mM, complete inhibition) [Barros 2008]; heparan sulfate [Barros 2008]; heparin [Barros 2008]
Ki in Homo sapiens: 0.0000025 mM for heparin [Barros 2008]; 0.000306 mM for heparan sulfate [Barros 2008]; 0.000869 mM for chondroitin sulfate [Barros 2008]
KM in Homo sapiens: 0.0009 mM for o-aminobenzoyl-L134ELDSRQ-(2,4-dinitrophenyl)ethylene diamine (recombinant soluble enzyme, pH 5.5, 37°C) [Campos 2003]; 0.0013 mM for o-aminobenzoyl-D124HLSDTSTQ-N-(2,4-dinitrophenyl)ethylene diamine (recombinant soluble enzyme, pH 5.5, 37°C) [Campos 2003]; 0.0015 mM for o-aminobenzoyl-A110WLDSGVQ-N-(2,4-dinitrophenyl)ethylene diamine (recombinant soluble enzyme, pH 5.5, 37°C) [Campos 2003]; 0.0017 mM for o-aminobenzoyl-R175RHTQSAEDDSERQ-N-(2,4-dinitrophenyl)ethylene diamine (recombinant soluble enzyme, pH 5.5, 37°C) [Campos 2003]; 0.0024 mM for o-aminobenzoyl-G386SSDAAEQ-N-(2,4-dinitrophenyl)ethylene diamine (recombinant soluble enzyme, pH 5.5, 37°C) [Campos 2003]; 0.003 mM for o-aminobenzoyl-GFSDYK-(2,4-dinitrophenyl)-OH (pseudo-first-order conditions, recombinant soluble enzyme, pH 5.5, 37°C) [Campos 2003]; 0.003 mM for o-aminobenzoyl-R175RHTRSAEDDSERQ-N-(2,4-dinitrophenyl)ethylene diamine (recombinant soluble enzyme, pH 5.5, 37°C) [Campos 2003]; 0.004 mM for o-aminobenzoyl-R76SEDAGFQ-N-(2,4-dinitrophenyl)ethylene diamine (recombinant soluble enzyme, pH 5.5, 37°C) [Campos 2003]; 0.005 mM for o-aminobenzoyl-R506RDDSSEQ-N-(2,4-dinitrophenyl)ethylene diamine (recombinant soluble enzyme, pH 5.5, 37°C) [Campos 2003]; 0.007 mM for o-aminobenzoyl-R441GLDNEIQ-N-(2,4-dinitrophenyl)ethylene diamine (recombinant soluble enzyme, pH 5.5, 37°C) [Campos 2003]; 0.009 mM for o-aminobenzoyl-N122GYDVYHQ-N-(2,4-dinitrophenyl)ethylene diamine (recombinant soluble enzyme, pH 5.5, 37°C) [Campos 2003]; 0.013 mM for o-aminobenzoyl-GFSDYQ-N-(2,4-dinitrophenyl)ethylene diamine (pseudo-first-order conditions, recombinant soluble enzyme, pH 5.5, 37°C) [Campos 2003]; 0.013 mM for o-aminobenzoyl-G337SNDIMGQ-N-(2,4-dinitrophenyl)ethylene diamine (recombinant soluble enzyme, pH 5.5, 37°C) [Campos 2003]; 0.015 mM for o-aminobenzoyl-T294HLDTKKQ-N-(2,4-dinitrophenyl)ethylene diamine (recombinant soluble enzyme, pH 5.5, 37°C) [Campos 2003]; 0.017 mM for o-aminobenzoyl-L94MMDFRGQ-N-(2,4-dinitrophenyl)ethylene diamine (recombinant soluble enzyme, pH 5.5, 37°C) [Campos 2003]; 0.022 mM for o-aminobenzoyl-S212AEDNSPQ-N-(2,4-dinitrophenyl)ethylene diamine (recombinant soluble enzyme, pH 5.5, 37°C) [Campos 2003]; 0.032 mM for o-aminobenzoyl-S513SDSGSQ-N-(2,4-dinitrophenyl)ethylene diamine (recombinant soluble enzyme, pH 5.5, 37°C) [Campos 2003]; 0.037 mM for o-aminobenzoyl-N449EMDSFNQ-N-(2,4-dinitrophenyl)ethylene diamine (recombinant soluble enzyme, pH 5.5, 37°C) [Campos 2003]
KM in Homo sapiens: 0.047 mM for o-aminobenzoyl-G197QRDSQAQ-N-(2,4-dinitrophenyl)ethylene diamine (recombinant soluble enzyme, pH 5.5, 37°C) [Campos 2003]; 0.053 mM for o-aminobenzoyl-GFSDYK-(2,4-dinitrophenyl)-NH2 (pseudo-first-order conditions, recombinant soluble enzyme, pH 5.5, 37°C) [Campos 2003]
kcat in Homo sapiens: 0.01 s-1 for o-aminobenzoyl-N122GYDVYHQ-N-(2,4-dinitrophenyl)ethylene diamine (recombinant soluble enzyme, pH 5.5, 37°C) [Campos 2003]; 0.01 s-1 for o-aminobenzoyl-G337SNDIMGQ-N-(2,4-dinitrophenyl)ethylene diamine (recombinant soluble enzyme, pH 5.5, 37°C) [Campos 2003]; 0.02 s-1 for o-aminobenzoyl-T294HLDTKKQ-N-(2,4-dinitrophenyl)ethylene diamine (recombinant soluble enzyme, pH 5.5, 37°C) [Campos 2003]; 0.03 s-1 for o-aminobenzoyl-R441GLDNEIQ-N-(2,4-dinitrophenyl)ethylene diamine (recombinant soluble enzyme, pH 5.5, 37°C) [Campos 2003]; 0.04 s-1 for o-aminobenzoyl-A110WLDSGVQ-N-(2,4-dinitrophenyl)ethylene diamine (recombinant soluble enzyme, pH 5.5, 37°C) [Campos 2003]; 0.05 s-1 for o-aminobenzoyl-L134ELDSRQ-(2,4-dinitrophenyl)ethylene diamine (recombinant soluble enzyme, pH 5.5, 37°C) [Campos 2003]; 0.06 s-1 for o-aminobenzoyl-R76SEDAGFQ-N-(2,4-dinitrophenyl)ethylene diamine (recombinant soluble enzyme, pH 5.5, 37°C) [Campos 2003]; 0.1 s-1 for o-aminobenzoyl-D124HLSDTSTQ-N-(2,4-dinitrophenyl)ethylene diamine (recombinant soluble enzyme, pH 5.5, 37°C) [Campos 2003]; 0.15 s-1 for o-aminobenzoyl-R175RHTQSAEDDSERQ-N-(2,4-dinitrophenyl)ethylene diamine (recombinant soluble enzyme, pH 5.5, 37°C) [Campos 2003]; 0.2 s-1 for o-aminobenzoyl-R175RHTRSAEDDSERQ-N-(2,4-dinitrophenyl)ethylene diamine (recombinant soluble enzyme, pH 5.5, 37°C) [Campos 2003]; 0.2 s-1 for o-aminobenzoyl-S513SDSGSQ-N-(2,4-dinitrophenyl)ethylene diamine (recombinant soluble enzyme, pH 5.5, 37°C) [Campos 2003]; 0.2 s-1 for o-aminobenzoyl-G197QRDSQAQ-N-(2,4-dinitrophenyl)ethylene diamine (recombinant soluble enzyme, pH 5.5, 37°C) [Campos 2003]; 0.3 s-1 for o-aminobenzoyl-G386SSDAAEQ-N-(2,4-dinitrophenyl)ethylene diamine (recombinant soluble enzyme, pH 5.5, 37°C) [Campos 2003]; 0.3 s-1 for o-aminobenzoyl-S212AEDNSPQ-N-(2,4-dinitrophenyl)ethylene diamine (recombinant soluble enzyme, pH 5.5, 37°C) [Campos 2003]; 0.3 s-1 for o-aminobenzoyl-N449EMDSFNQ-N-(2,4-dinitrophenyl)ethylene diamine (recombinant soluble enzyme, pH 5.5, 37°C) [Campos 2003]; 0.5 s-1 for o-aminobenzoyl-GFSDYK-(2,4-dinitrophenyl)-OH (recombinant soluble enzyme, pH 5.5, 37°C) [Campos 2003]; 0.5 s-1 for o-aminobenzoyl-R506RDDSSEQ-N-(2,4-dinitrophenyl)ethylene diamine (recombinant soluble enzyme, pH 5.5, 37°C) [Campos 2003]; 0.6 s-1 for o-aminobenzoyl-GFSDYQ-N-(2,4-dinitrophenyl)ethylene diamine (recombinant soluble enzyme, pH 5.5, 37°C) [Campos 2003]; 0.8 s-1 for o-aminobenzoyl-L94MMDFRGQ-N-(2,4-dinitrophenyl)ethylene diamine (recombinant soluble enzyme, pH 5.5, 37°C) [Campos 2003]
kcat in Homo sapiens: 1.3 s-1 for o-aminobenzoyl-GFSDYK-(2,4-dinitrophenyl)-NH2 (recombinant soluble enzyme, pH 5.5, 37°C) [Campos 2003]
Function in Homo sapiens: malfunction (nonsense mutation in exon 3 of the PHEX gene (Glu96, 286G>T) causing X-linked hypophosphatemia, PHEX gene is located on Xp22.1 and consists of 22 exons encoding a 749-amino-acid protein that is homologous to a family of neutral endopeptidases, including neprilysin, endothelin-converting enzyme-1 and the KELL antigen) [Chandran 2010]; physiological function (nonsense mutation in exon 3 of the PHEX gene (Glu96, 286G>T) causing X-linked hypophosphatemia, PHEX gene is located on Xp22.1 and consists of 22 exons encoding a 749-amino-acid protein that is homologous to a family of neutral endopeptidases, including neprilysin, endothelin-converting enzyme-1 and the KELL antigen) [Chandran 2010]; malfunction (defects in PHEX are responsible for X-linked hypophosphatemic rickets. Loss of enzyme function causes defective mineralization, hypophosphatemia, abnormal vitamin-D metabolism and gross skeletal abnormalities. Loss of enzyme activity leads to increased fibroblast growth factor 23 expression) [Rowe 2012a]; malfunction (enzyme defects are responsible for X-linked hypophosphatemic rickets) [Rowe 2012b]; metabolism (in squamous cell carcinoma cells, PHEX is degraded by endogenous cysteine proteases. Inhibition of cysteine proteases rescues membrane PHEX and osteopontin processing) [Neves 2016]
Localisation in Homo sapiens: membrane [Guo 2001, Campos 2003]; membrane (bound) [Boileau 2001, Turner 1997]; enzyme is possibly an ectoenzyme, membrane-spanning region towards the N-terminus [Turner 1997]; endoplasmic reticulum [Barros 2008]; membrane (integral membrane protein) [Guo 1997]; intracellular (in squamous cell carcinoma cells) [Neves 2016]; OHEX is not prominentat the squamous cell carcinoma cell membrane [Neves 2016]
Source tissue in Homo sapiens: MG-63 cell (osteoblast cell culture) [Guo 2001]; osteoblast (cell culture) [Guo 2001]; SAOS-2 cell (osteoblast cell culture) [Guo 2001]; U2-OS cell (osteoblast cell culture) [Guo 2001]; oncogenic osteomalacia cell [Bowe 2001]; bone [Liu 2003]; blood [Roetzer 2007]; osteoblast (PHEX colocalizes with heparan sulfate at the cell surface of osteoblasts) [Barros 2008]; osteoblast (osteosarcoma-derived MG-63 osteoblast) [Guo 1997]; MG-63 cell [Neves 2016]; UM-SCC-22A cell (PHEX and osteopontin are coexpressed in squamous cell carcinoma. Metastatic SCC-22B cells express 2fold more PHEX than primary tumor SCC-22A cells) [Neves 2016]; UM-SCC-22B cell (PHEX and osteopontin are coexpressed in squamous cell carcinoma. Metastatic SCC-22B cells express 2fold more PHEX than primary tumor SCC-22A cells) [Neves 2016]
Post-translational modification in Homo sapiens: glycoprotein [Boileau 2001]
Variants in Homo sapiens: E581V (site-directed mutagenesis, soluble secreted mutant secPHEXE581V, inactive) [Boileau 2001]; construction of an active soluble secreted mutant enzyme form secPHEX, enzyme mutations are responsible for X-chromosome linked hypophosphataemia [Boileau 2001]; overexpression of human PHEX in enzyme-deficient transgenic mutant Hyp mice does not fully rescue the Hyp mouse phenotype, overview [Erben 2005]; L206W (missense mutation responsible for X-linked hypophosphatemic rickets) [Lo 2006]; a frameshift mutation (nucleotide 1826-1830delAAAAG, stop after codon 610) in exon 18 is responsible for X-linked hypophosphatemic rickets [Lo 2006]; C95X (deletion in exon 2 of the PHEX gene 177delC results in a premature stop codon (C59X), suggesting an inactivating truncation of the PHEX protein) [Roetzer 2007]; creation and analysis of splice-site mutations. Among 22 splice-site mutations, exon skipping accounts for 73% (16/22). Non-canonical splice-site mutations can result in splicing errors to the same extent as canonical splice-site mutations such as c.436+3G>C, c.436+4A>C, c.436+6T>C, c.437-3C>G, c.850-3C>G, c.1080-3C>A, c.1482+5G>C, c.1586+6T>C, c.1645+5G>A, c.1645+6T>C, c.1701-16T>A, c.1768+5G>A, and c.1899+5G>A. Non-canonical (c.436+6T>C and c.1586+6T>C) and canonical splice-site mutations (c.1769-1G>C) can generate partial splicing errors (both wild-type and mutant transcripts are detected), resulting in incomplete inactivation of PHEX gene. Mutation c.1645C>T (p.R549*) has no impact on pre-mRNA splicing [BinEssa 2019]
Subunits in Homo sapiens: x * 95000, recombinant soluble, deglycosylated mutant, SDS-PAGE, x * 100000, recombinant soluble mutant, SDS-PAGE, x * 105000, native wild-type, SDS-PAGE [Boileau 2001]
Molecular weight in Homo sapiens: 95000 Da (x * 95000, recombinant soluble, deglycosylated mutant, SDS-PAGE, x * 100000, recombinant soluble mutant, SDS-PAGE, x * 105000, native wild-type, SDS-PAGE) [Boileau 2001]; 100000 Da (x * 95000, recombinant soluble, deglycosylated mutant, SDS-PAGE, x * 100000, recombinant soluble mutant, SDS-PAGE, x * 105000, native wild-type, SDS-PAGE) [Boileau 2001]; 105000 Da (x * 95000, recombinant soluble, deglycosylated mutant, SDS-PAGE, x * 100000, recombinant soluble mutant, SDS-PAGE, x * 105000, native wild-type, SDS-PAGE) [Boileau 2001]
pH optimum in Homo sapiens: 7.4 (assay at) [Guo 2001]; 6.5 [Boileau 2001]; 5.5 [Campos 2003]
pH range in Homo sapiens: 5-9 (activity rapidly decreases at more basic pH values) [Boileau 2001]; 3.5-8.5 [Campos 2003]
Temperature optimum in Homo sapiens: 37 °C (assay at) [Guo 2001, Bowe 2001, Boileau 2001]
Thermal stability in Homo sapiens: PHEX is protected by glycosaminoglycans against thermal denaturation. The presence of heparin stabilizes the overall PHEX tertiary structure against denaturation at high temperature [Barros 2008]
Stability in Homo sapiens: NaCl required for stability of the purified enzyme [Campos 2003]
Cloning in Homo sapiens: expression as V5-epitope tagged enzyme in an in vitro rabbit reticulocyte lysate system [Bowe 2001]; PHEX gene, expression of wild-type and mutants in LLC-PK1 porcine kidney cells [Boileau 2001]; PHEX gene, i.e. phosphate-regulating gene with homologies to endopeptidase on the X-chromosome, expression as soluble secreted mutant form secPHEX, lacking residues 1-45, in LLC-PK1 porcine kidney cells, deletion mutant enzyme shows catalytic properties similar to the wild-type enzyme [Campos 2003]; gene PEX mapps to chromosome region Xp22.1 [Turner 1997]; functional in vitro expression by a reticulocyte lysate expression system, protein expressed in COS-7 cells is not functional [Liu 2003]; gene PHEX, localization on the X chromosome, overexpression under control of the human beta-actin promoter in transgenic mice in all tissue except for pancreas, ovary and brain [Erben 2005]; expression in CHO cells [Barros 2008]; expression in HEK.293 cell [BinEssa 2019]
Purification in Homo sapiens: recombinant soluble secreted mutant enzyme forms [Boileau 2001]; recombinant soluble enzyme form from porcine kidney cells [Campos 2003]
Application in Homo sapiens: medicine (PHEX is the key enzyme in the pathogenesis of X-linked hypophosphatemic rickets. Mutational analysis of the PHEX gene reveals three point mutations and two amino acid changes which may be rare polymorphisms, as well as a small deletion, found as a mosaic in the affected patient. Early diagnosis of possibly affected children by molecular genetic analysis is of great importance because it allows early therapeutic intervention before manifestation of skeletal deformities occurs, thereby improving the clinical outcomes) [Clausmeyer 2009]; medicine (the present genetic study of a large cohort of hypophosphatemic patients (209 patients representing 118 pedigrees) highlights the major role played by mutations in the PHEX gene as the cause of familial hypophosphatemic rickets. PHEX mutations are found in 79% of all proband) [Gaucher 2009]; medicine (X-linked hypophosphatemia is a dominant disorder of phosphate homeostasis characterized by growth retardation, rachitic and osteomalacic bone disease, hypophosphatemia, and renal defects in phosphate reabsorption and vitamin D metabolism. The gene responsible for XLH is identified by positional cloning and designated PHEX (formerly PEX) to depict a phosphate regulating gene with homology to endopeptidases on the X chromosome) [Sabbagh 2000]; medicine (identification of mutations c.983_987dupCTACC, c.1586+2T>G, c.1206delA, c.436+1G>T, c.1217G>T, and g.22,215,887+-22,395,767del (179880 bp deletion including exon 16+-22 and ZNF645) in patients with hypophosphatemia. Patients with de novo PHEX mutations often have delayed diagnosis and significantly shorter in height than those who have inherited PHEX mutations. Compound heterzygous mutations in SLC34A3 are found in one patient and his asymptomatic sister: c.1335+2T>A and c.1639_1652del14) [Acar 2018]
Names used in Homo sapiens: HYP [Boeckmann 2003]; M13.091 (Merops-ID) [Boeckmann 2003, Guo 2001, Bowe 2001, Boileau 2001, Campos 2003, Turner 1997, Liu 2003]; metalloendopeptidase homolog PEX [Boeckmann 2003]; PEX [Boeckmann 2003, Turner 1997]; PHEX [Boeckmann 2003, Guo 2001, Bowe 2001, Boileau 2001, Campos 2003, Liu 2003, Erben 2005, Lo 2006, Roetzer 2007, Barros 2008, Chandran 2010, Rowe 2012a, Rowe 2012b]; vitamin D-resistant hypophosphatemic rickets protein [Boeckmann 2003, Turner 1997]; X-linked hypophosphatemia protein [Boeckmann 2003, Turner 1997]; PHEX (encoded by PHEx i.e. phosphate-regulating gene with homologies to endopeptidase on the X-chromosome) [Campos 2003]; phosphate-regulating gene with homologies to endiopeptidases on the X chromosome [Erben 2005]; phosphate-regulating gene with homologies to endopeptidases on the X-chromosome [Lo 2006]; phosphate-regulating gene with homologies to endopeptidases on the X chromosome [Roetzer 2007, Rowe 2012a]; PEX (formerly) [Rowe 2012a]; PEX (previously known as PEX) [Rowe 2012b]; phosphate-regulating gene with homologies to endo-peptidases on the X chromosome [Rowe 2012b]

References:
[Boeckmann 2003] Boeckmann, B.; Bairoch, A.; Apweiler, R.; Blatter, M.C.; Estreicher, A.; Gasteiger, E.; Martin M.J.; Michoud, K.; O'Donovan, C.; Phan, I.; Pilbout, S.; Schneider, M. The SWISS-PROT protein knowledgebase and its supplement TrEMBL (2003), Nucleic Acids Res., 31, 365-370.
[Guo 2001] Guo, R.; Liu, S.; Spurney, R.F.; Quarles, L.D. Analysis of recombinant Phex: an endopeptidase in search of a substrate (2001), Am. J. Physiol., 281, E837-847.
[Bowe 2001] Bowe, A.E.; Finnegan, R.; Jan de Beur, S.M.; Cho, J.; Levine, M.A.; Kumar, R.; Schiavi, S.C. FGF-23 inhibits renal tubular phosphate transport and is a PHEX substrate (2001), Biochem. Biophys. Res. Commun., 284, 977-981.
[Boileau 2001] Boileau, G.; Tenenhouse, H.S.; Desgroseillers, L.; Crine, P. Characterization of PHEX endopeptidase catalytic activity: identification of parathyroid-hormone-related peptide107-139 as a substrate and osteocalcin, PPi and phosphate as inhibitors (2001), Biochem. J., 355, 707-713.
[Campos 2003] Campos, M.; Couture, C.; Hirata, I.Y.; Juliano, M.A.; Loisel, T.P.; Crine, P.; Juliano, L.; Boileau, G.; Carmona, A.K. Human recombinant endopeptidase PHEX has a strict S1' specificity for acidic residues and cleaves peptides derived from fibroblast growth factor-23 and matrix extracellular phosphoglycoprotein (2003), Biochem. J., 373, 271-279.
[Turner 1997] Turner, A.J.; Tanzawa, K. Mammalian membrane metallopeptidases: NEP, ECE, KELL, and PEX (1997), FASEB J., 11, 355-364.
[Liu 2003] Liu, S.; Guo, R.; Simpson, L.G.; Xiao, Z.S.; Burnham, C.E.; Quarles, L.D. Regulation of fibroblastic growth factor 23 expression but not degradation by PHEX (2003), J. Biol. Chem., 278, 37419-37426.
[Erben 2005] Erben, R.G.; Mayer, D.; Weber, K.; Jonsson, K.; Jueppner, H.; Lanske, B. Overexpression of human PHEX under the human beta-actin promoter does not fully rescue the Hyp mouse phenotype (2005), J. Bone Miner. Res., 20, 1149-1160.
[Lo 2006] Lo, F.S.; Kuo, M.T.; Wang, C.J.; Chang, C.H.; Lee, Z.L.; Van, Y.H. Two novel PHEX mutations in Taiwanese patients with X-linked hypophosphatemic rickets (2006), Nephron. Physiol., 103, p157-p163.
[Roetzer 2007] Roetzer, K.M.; Varga, F.; Zwettler, E.; Nawrot-Wawrzyniak, K.; Haller, J.; Forster, E.; Klaushofer, K. Novel PHEX mutation associated with hypophosphatemic rickets (2007), Nephron. Physiol., 106, 8-12.
[Clausmeyer 2009] Clausmeyer, S.; Hesse, V.; Clemens, P.C.; Engelbach, M.; Kreuzer, M.; Becker-Rose, P.; Spital, H.; Schulze, E.; Raue, F. Mutational analysis of the PHEX gene: novel point mutations and detection of large deletions by MLPA in patients with X-linked hypophosphatemic rickets (2009), Calcif. Tissue Int., 85, 211-220.
[Gaucher 2009] Gaucher, C.; Walrant-Debray, O.; Nguyen, T.M.; Esterle, L.; Garabedian, M.; Jehan, F. PHEX analysis in 118 pedigrees reveals new genetic clues in hypophosphatemic rickets (2009), Hum. Genet., 125, 401-411.
[Sabbagh 2000] Sabbagh, Y.; Jones, A.O.; Tenenhouse, H.S. PHEXdb, a locus-specific database for mutations causing X-linked hypophosphatemia (2000), Hum. Mutat., 16, 1-6.
[Barros 2008] Barros, N.M.; Nascimento, F.D.; Oliveira, V.; Juliano, M.A.; Juliano, L.; Loisel, T.; Nader, H.B.; Boileau, G.; Tersariol, I.L.; Carmona, A.K. The critical interaction of the metallopeptidase PHEX with heparan sulfate proteoglycans (2008), Int. J. Biochem. Cell Biol., 40, 2781-2792.
[Guo 1997] Guo, R.; Quarles, L.D. Cloning and sequencing of human PEX from a bone cDNA library: evidence for its developmental stage-specific regulation in osteoblasts (1997), J. Bone Miner. Res., 12, 1009-1017.
[Chandran 2010] Chandran, M.; Chng, C.L.; Zhao, Y.; Bee, Y.M.; Phua, L.Y.; Clarke, B.L. Novel PHEX Gene Mutation Associated with X Linked Hypophosphatemic Rickets (2010), Nephron. Physiol., 116, 17-21.
[Rowe 2012a] Rowe, P.S. The chicken or the egg: PHEX, FGF23 and SIBLINGs unscrambled (2012), Cell Biochem. Funct., 30, 355-375.
[Rowe 2012b] Rowe, P.S. Regulation of bone-renal mineral and energy metabolism: the PHEX, FGF23, DMP1, MEPE ASARM pathway (2012), Crit. Rev. Eukaryot. Gene Expr., 22, 61-86.
[BinEssa 2019] BinEssa, H.; Zou, M.; Al-Enezi, A.; Alomrani, B.; Al-Faham, M.; Al-Rijjal, R.; Meyer, B.; Shi, Y. Functional analysis of 22 splice-site mutations in the PHEX, the causative gene in X-linked dominant hypophosphatemic rickets (2019), Bone, 125, 186-193 .
[Neves 2016] Neves, R.L.; Chiarantin, G.M.D.; Nascimento, F.D.; Pesquero, J.B.; Nader, H.B.; Tersariol, I.L.S.; McKee, M.D.; Carmona, A.K.; Barros, N.M.T. Expression and inactivation of osteopontin-degrading PHEX enzyme in squamous cell carcinoma (2016), Int. J. Biochem. Cell Biol., 77, 155-164 .
[Acar 2018] Acar, S.; BinEssa, H.; Demir, K.; Al-Rijjal, R.; Zou, M.; Catli, G.; Anik, A.; Al-Enezi, A.; Oezisik, S.; Al-Faham, M.; Abaci, A.; Duendar, B.; Kattan, W.; Alsagob, M.; Kavukcu, S.; Tamimi, H.; Meyer, B.; Boeber, E.; Shi, Y. Clinical and genetic characteristics of 15 families with hereditary hypophosphatemia Novel mutations in PHEX and SLC34A3 (2018), PLoS ONE, 13, e0193388 .